Plekhg5 (MGI:MGI:2652860)
GO-CAM causal activity model. Organism: Mus musculus.

Annotated activities:
- Plekhg5 has guanyl-nucleotide exchange factor activity [direct assay: PMID 16467373]
- Plekhg5 acts causally upstream of or within endothelial cell migration [direct assay: PMID 16467373]
- Plekhg5 has protein binding; input Amot [physical interaction: PMID 18824598]
- Plekhg5 has protein binding; input Myo6 [physical interaction: PMID 16467373]
- Plekhg5 has protein binding; input Amotl2 [physical interaction: PMID 18824598]
- Plekhg5 has protein binding; input Gipc1 [physical interaction: PMID 16467373]
- Plekhg5 has protein binding; input Amotl1 [physical interaction: PMID 18824598]
Other statements:
- Plekhg5 (located in cytoplasm) [direct assay: PMID 16467373]
- Plekhg5 (located in plasma membrane) [direct assay: PMID 16467373]